TGA3 regulon
Arabidopsis thaliana, AGRIS AtRegNet

Regulator gene: AT1G22070, transcription factor TGA3

Activated targets (1):
- PR1 (AT2G14610), pathogenesis-related protein 1: direct, Zhou et al. 2000, PMID 10659709
